# T25G3.4, Protein T25G3.4 (Caenorhabditis elegans)

Lipid-related gene in the LIPID MAPS Proteome Database (LMP007844). Gene ID 172509. UniProt P90795.

Synonyms: CELE_T25G3.4
EC Number: 1.1.5.3
Catalytic Activity: sn-glycerol 3-phosphate + a quinone = glycerone phosphate + a quinol.
Cofactor: Name=FAD; Xref=ChEBI:CHEBI:57692; Evidence={ECO:0000250};
Enzyme Regulation: Calcium-binding enhances the activity of the enzyme. {ECO:0000250}.
Pathway: Polyol metabolism; glycerol degradation via glycerol kinase pathway; glycerone phosphate from sn-glycerol 3-phosphate (anaerobic route): step 1/1.
Similarity: Belongs to the FAD-dependent glycerol-3-phosphate dehydrogenase family. {ECO:0000305}.
Similarity: Contains 2 EF-hand domains. {ECO:0000255 PROSITE- ProRule:PRU00448}.
Subcellular Location: Mitochondrion {ECO:0000250}.
KEGG pathways: Glycerophospholipid metabolism
GO function: calcium ion binding (IEA); sn-glycerol-3-phosphate:ubiquinone-8 oxidoreductase activity (IEA)
GO process: glycerol-3-phosphate metabolic process (IEA); glycerol catabolic process (IEA)
GO component: glycerol-3-phosphate dehydrogenase complex (IEA); mitochondrion (IEA)
Domains: EF-Hand 1, calcium-binding site; EF-hand domain; EF-hand domain pair; FAD dependent oxidoreductase; FAD-dependent glycerol-3-phosphate dehydrogenase